mia40
Schizosaccharomyces pombe, Gene Ontology annotations (PomBase)

Regulator gene: SPAC57A10.11c, disulfide relay system thiol oxidase subunit Mia40

Targets (5):
- tim8 (SPAC13G6.04), TIM22 inner membrane protein import complex subunit Tim8: target of protein-disulfide reductase activity, orthology, during or as part of protein folding
- tim13 (SPAC17C9.09c), TIM22 inner membrane protein import complex subunit Tim13: target of protein-disulfide reductase activity, orthology, during or as part of protein folding
- tim10 (SPAC222.03c), Tim9-Tim10 complex subunit Tim10: target of protein-disulfide reductase activity, orthology, during or as part of protein folding
- cox17 (SPBC26H8.14c), cytochrome C oxidase copper chaperone Cox17: target of protein-disulfide reductase activity, orthology, during or as part of protein folding
- tim9 (SPCC24B10.05), Tim9-Tim10 complex subunit Tim9: target of protein-disulfide reductase activity, orthology, during or as part of protein folding
